Pathway figure: Pathway map for known crustacean immune functions: Armadillidium vulgare immune genes identified in this study were highlighted in pink boxes
Paper: Feminizing Wolbachia: a transcriptomics approach with insights on the immune response genes in Armadillidium vulgare. Frédéric Chevalier, et al. BMC Microbiol. 2012;12(Suppl 1):S1-S1. PMC3287506, F3

Caption: Pathway map for known crustacean immune functions: Armadillidium vulgare immune genes identified in this study were highlighted in pink boxes. The up and down arrows in gene boxes referred to significant up and down-regulation in symbiotic condition. AIF: Apoptosis inducing factor; ALF: Anti-lipopolysaccharide factor; LGBP: Lipopolysaccharide and β-glucan binding protein; βGBP: β-glucan binding protein; ECSIT: Evolutionary conserved intermediate in the Toll pathway; Hcy-PO: Hemocyanin with PO activity; MIP: Melanization Inhibitor Protein; PO: Phenoloxidase; PPAE: Prophenoloxidase activating enzyme; PXN: Peroxinectin; SOCS: Suppressor of cytokine signaling; SOD: Superoxide dismutase; TGase: Transglutaminase.
